Curated model of A. baumannii ATCC 19606 (BioModels MODEL2406250008): c17:0)
Organism: Acinetobacter baumannii ATCC 19606 = CIP 70.34 = JCM 6841
2 reactions and 32 genes.

1. synthesis of heptadecanoyl-[acyl-carrier protein] (R176), EC 1.1.1.100, 1.3.1.9, 2.3.1.41, 2.3.1.180, 4.2.1.-
   Propanoyl-[acyl-carrier protein] + 7 Malonyl-[acyl-carrier protein] + 14 NADPH -> 14 NADP+ + Heptadecanoyl-[acyl-carrier protein] + 7 CO2 + 7 Acyl-carrier protein  (cytoplasm)
   Genes: PROKKA_03462 and PROKKA_00604 and (PROKKA_03267 or PROKKA_02588 or PROKKA_02772 or PROKKA_00377) and PROKKA_00091 and PROKKA_02657

2. oxidation of heptadecanoic acid (R189), EC 6.2.1.3, 1.3.99.-, 1.3.99.3, 1.3.99.13, 4.2.1.17, 1.1.1.35, 2.3.1.16, 2.3.1.9, 1.3.99.7
   Heptadecanoic acid + 8 CoA + 7 FAD + 7 NAD+ + ATP -> 7 Acetyl-CoA + Propanoyl-CoA + 7 FADH2 + 7 NADH + AMP + Diphosphate  (cytoplasm)
   Genes: PROKKA_00477 and (PROKKA_03590 or PROKKA_02492 or PROKKA_00821) and PROKKA_02218 and (PROKKA_03336 or PROKKA_00914) and (PROKKA_02348 or PROKKA_01590 or PROKKA_03335) and (PROKKA_00996 or PROKKA_00568 or PROKKA_03338 or PROKKA_03672 or PROKKA_03728 or PROKKA_03089 or PROKKA_01638 or PROKKA_02023 or PROKKA_03742 or PROKKA_03721 or PROKKA_03671 or PROKKA_00204 or PROKKA_00821 or PROKKA_00997) and PROKKA_00822